EC 3.4.21.39: chymase (BRENDA) (part 8 of 8)
Reaction: preferential cleavage: Phe-/- > Tyr-/- > Trp-/- > Leu-/-

Post-translational modification:
- glycoprotein; Homo sapiens, Mus musculus, Rattus norvegicus, Monodelphis domestica, Canis lupus familiaris [Lockhart 2005, Gallwitz 2007, Reimer 2008, Andersson 2010, Gallwitz 2010, Smith 2014]
- proteolytic modification (the enzyme is produced as inactive prochymase); Homo sapiens [Ferry 2001]
- side-chain modification (5 variant glycoforms, differences in the electrophoretic mobility between the variant forms of MMCP-1 are probably a result of variable glycosylation); Mus musculus [Newlands 1993]
- side-chain modification (N-glycosylated enzyme); Canis lupus familiaris [Caughey 1990]
- side-chain modification (carbohydrate content is 10%. The N-glycan contributes to the stability of the enzyme but not to its functional properties); Homo sapiens [Takao 1999]

Variants:
- enzyme deficient animal, lack in processing of pro-matrix metalloprotease 9 to its active form and marked defect in processing of pro-matrix metalloprotease 2. Mutant animals show an increase in collagen in the ear tissue accompanied by increased ear thickness and a higher content in hydroxyproline. Lung and ear tissue of mutant animals show increased staining for fibronectin; Mus musculus [Tchougounova 2005]
- A216G (the partially humanized mutant acquires human-like P1 Phe- and angiotensin-cleaving capacity); Cavia porcellus [Caughey 2008]
- K192M (the mutant exhibits a markedly reduced sensitivity towards inhibitors compared to the wild type enzyme); Homo sapiens [Ahooghalandari 2013]
- K192M (weakened preference for acidic amino acids at position P2'); Homo sapiens [Andersson 2010]
- L40A (mutant enzyme retains strong preference for Phe8 with angiotensin I substrate but with Tyr4 hydrolytic rates enhance 16fold compared to wild-type enzyme); Homo sapiens [Muilenburg 2002]
- R143Q (mutant enzyme remains highly Phe8-selective with angiotensin I substrate); Homo sapiens [Muilenburg 2002]
- R143Q (the mutant exhibits a markedly reduced sensitivity towards inhibitors compared to the wild type enzyme); Homo sapiens [Ahooghalandari 2013]
- R143Q (weakened preference for acidic amino acids at position P2'); Homo sapiens [Andersson 2010]
- R143Q/K192M (no preference for acidic amino acids at position P2'); Homo sapiens [Andersson 2010]
- R143Q/K192M (the mutant exhibits a markedly reduced sensitivity towards inhibitors compared to the wild type enzyme); Homo sapiens [Ahooghalandari 2013]

Subunits:
- x * 10000, SDS-PAGE; Cricetinae [Takao 2001]
- x * 25000, deglycosylated recombinant enzyme, SDS-PAGE; Homo sapiens [Smith 2014]
- x * 26000, SDS-PAGE; Homo sapiens, Ovis aries, Mesocricetus auratus [Ahooghalandari 2013, Fu 2019, Thorpe 2018]
- x * 28000, SDS-PAGE; Mesocricetus auratus [Takai 1996]
- x * 30000, SDS-PAGE; Homo sapiens, Rattus norvegicus [Takao 1999, Takai 1997, Sukenaga 1993, Woodward 1998]
- x * 30000, recombinant enzyme, SDS-PAGE; Homo sapiens [Smith 2014]
- x * 30600, SDS-PAGE, x * 25030, calculated; Homo sapiens [Lockhart 2005]
- x * 32000, SDS-PAGE (active enzyme); Canis lupus familiaris [Gallwitz 2010]
- x * 32000, isoform MCP-4, SDS-PAGE; Mus musculus [de Souza 2012]
- x * 33000, SDS-PAGE (active enzyme); Homo sapiens [Andersson 2010]
- x * 34000, isoform MCP-5, SDS-PAGE; Mus musculus [de Souza 2012]
- dimer (1 * 32000 + 1 * 33000, enzyme form MMCP-1A, SDS-PAGE); Mus musculus [Newlands 1993]
- monomer; Mus musculus, Homo sapiens [de Souza Junior 2015]
- monomer (1 * 25000, SDS-PAGE); Rattus norvegicus [Katunuma 1986, Yurt 1977]
- monomer (1 * 30000, enzyme form MMCP-1D and MMCP-1E, SDS-PAGE); Mus musculus [Newlands 1993]
- monomer (1 * 31000, enzyme form MMCP-1B and MMCP-1C, SDS-PAGE); Mus musculus [Newlands 1993]

Molecular weight:
- amino acid sequence; Rattus norvegicus [Trong 1987]
- 10000 Da (x * 10000, SDS-PAGE); Cricetinae [Takao 2001]
- 24000 Da (gel filtration); Rattus norvegicus [Katunuma 1986]
- 25000 Da (1 * 25000, SDS-PAGE); Rattus norvegicus [Katunuma 1986, Yurt 1977]
- 25000 Da (SDS-PAGE); Mus musculus [Andersson 2008b]
- 25000 Da (estimated from amino acid sequence); Monodelphis domestica [Reimer 2008]
- 25000 Da (x * 25000, deglycosylated recombinant enzyme, SDS-PAGE); Homo sapiens [Smith 2014]
- 25030 Da (x * 30600, SDS-PAGE, x * 25030, calculated); Homo sapiens [Lockhart 2005]
- 26000 Da (gel filtration); Homo sapiens [Johnson 1986]
- 26000 Da (x * 26000, SDS-PAGE); Homo sapiens [Ahooghalandari 2013]
- 27000 Da (SDS-PAGE); Rattus norvegicus [Andersson 2008b]
- 27100 Da (estimated from amino acid sequence); Mus musculus, Rattus norvegicus [Gallwitz 2007]
- 28000 Da (x * 28000, SDS-PAGE); Mesocricetus auratus [Takai 1996]
- 30000 Da (1 * 30000, enzyme form MMCP-1D and MMCP-1E, SDS-PAGE); Mus musculus [Newlands 1993]
- 30000 Da (SDS-PAGE); Mus musculus, Monodelphis domestica, Homo sapiens [Gallwitz 2007, Reimer 2008, Firth 2008]
- 30000 Da (x * 30000, SDS-PAGE); Homo sapiens, Rattus norvegicus [Takao 1999, Takai 1997, Sukenaga 1993, Woodward 1998]
- 30000 Da (x * 30000, recombinant enzyme, SDS-PAGE); Homo sapiens [Smith 2014]
- 30600 Da (x * 30600, SDS-PAGE, x * 25030, calculated); Homo sapiens [Lockhart 2005]
- 31000 Da (1 * 31000, enzyme form MMCP-1B and MMCP-1C, SDS-PAGE); Mus musculus [Newlands 1993]
- 32000 Da (1 * 32000 + 1 * 33000, enzyme form MMCP-1A, SDS-PAGE); Mus musculus [Newlands 1993]
- 32000 Da (x * 32000, SDS-PAGE (active enzyme)); Canis lupus familiaris [Gallwitz 2010]
- 32000 Da (x * 32000, isoform MCP-4, SDS-PAGE); Mus musculus [de Souza 2012]
- 33000 Da (1 * 32000 + 1 * 33000, enzyme form MMCP-1A, SDS-PAGE); Mus musculus [Newlands 1993]
- 33000 Da (x * 33000, SDS-PAGE (active enzyme)); Homo sapiens [Andersson 2010]
- 34000 Da (x * 34000, isoform MCP-5, SDS-PAGE); Mus musculus [de Souza 2012]

pH optimum:
- 7.5-9; Mesocricetus auratus, Rattus norvegicus [Takai 1996, Woodward 1998]
- 7.5-9 (angiotensin II-forming activity); Homo sapiens [Takai 1997]
- 7.5-9 (hydrolysis of succinyl-Ala-Ala-Pro-Phe-4-methylcoumarin 7-amide); Rattus norvegicus [Kido 1984]
- 8 (with FITC-Acp-DRVYIHPFHL-DDDDDC-labelled gold nanoparticles as substrate); Homo sapiens [Chang 2018]
- 8-9; Rattus norvegicus [Katunuma 1986]
- 8-9.5; Homo sapiens [Takao 1999]
- 8.5 (hydrolysis of succinyl-Phe-Leu-Phe-4-nitroanilide); Rattus norvegicus [Yoshida 1980]

pH range:
- 7-9; Rattus norvegicus [Kosanovic 2013]
- 7-9 (the pH range of chymase is between 7 and 9, there is no enzymatic activity at pH 5.5); Homo sapiens [Takai 2012]

Temperature optimum:
- 37 °C (with FITC-Acp-DRVYIHPFHL-DDDDDC-labelled gold nanoparticles as substrate); Homo sapiens [Chang 2018]
- 45-50 °C (deglycosylated enzyme); Homo sapiens [Takao 1999]
- 50-55 °C (glycosylated enzyme); Homo sapiens [Takao 1999]

pH stability:
- 6 (most stable, possible autolysis is minimized); Homo sapiens [Johnson 1986]
- 6-8 (3 h, stable); Homo sapiens [Takao 1999]
- 7.4 (37°C, glycosylated enzyme, stable for 24); Homo sapiens [Takao 1999]

Thermal stability:
- 37 °C (pH 7.4, glycosylated enzyme, stable for 24); Homo sapiens [Takao 1999]
- 40 °C (pH 8.0, 20 min, stable up to); Homo sapiens [Takao 1999]
- 50 °C (pH 8.0, 20 min, about 65% loss of activity, untreated enzyme); Homo sapiens [Takao 1999]

Stability:
- no change in susceptibility to autolysis due to deglycosylation; Homo sapiens [Takao 1999]

Storage:
- -20°C, pure concentrated enzyme, stable for at least 2 months; Homo sapiens [Johnson 1986]

Crystal structure:
- 2.2 A crystal structure in complex with succinyl-Ala-Ala-Pro-Phe-chloromethylketone; Homo sapiens [Pereira 1999]
- expression in Bacillus subtilis; Homo sapiens [McGrath 1997b]
- phenylmethanesulfonyl fluoride-treated enzyme; Homo sapiens [McGrath 1997a]

Cloning:
- enterokinase cleavage site and His6-tag, expressed in HEK 293-EBNA cell; Canis lupus familiaris [Gallwitz 2010]
- enterokinase cleavage site and N-terminal His6-tag, expressed in HEK 293 EBNA cell; Homo sapiens [Andersson 2010]
- expressed in 293-EBNA cells; Mus musculus, Monodelphis domestica, Rattus norvegicus [Gallwitz 2007, Reimer 2008, Andersson 2008b]
- expressed in baculovirus-infected insect cells; Ovis aries, Mesocricetus auratus [Fu 2019, Thorpe 2018]
- expressed in Escherichia coli; Homo sapiens [Bot 2011]
- expressed in the SuperMan5 strain of GlycoSwitch Pichia pastoris; Homo sapiens [Smith 2014]
- mutant enzymes asre expressed in HEK-293 cells; Homo sapiens [Ahooghalandari 2013]
- mutant is expressed in Escherichia coli BL21(DE3) cells; Cavia porcellus [Caughey 2008]
- produced in CHO cells; Homo sapiens [Ferry 2001]

Purification:
- aprotinin-Sepharose affinity column chromatography; Homo sapiens [Firth 2008]
- heparin Hyper M column chromatography and heparin affinity chromatography; Homo sapiens [Smith 2014]
- heparin-Sepharose column chromatography; Mesocricetus auratus [Thorpe 2018]
- heparin-Sepharose column chromatography and phenyl HP column chromatography; Ovis aries [Fu 2019]
- immobilized metal ion affinity chromatography (Ni2+), activation by His6-tag removal by cleavage with enterokinase, heparin-Sepharose chromatography; Homo sapiens, Canis lupus familiaris [Andersson 2010, Gallwitz 2010]
- Ni-NAT agarose bead chromatography, heparin affinity chromatography, and gel filtration; Mus musculus [Andersson 2008a]
- Ni-NTA agarose bead chromatography; Homo sapiens [Roy 2014]
- Ni-NTA agarose bead chromatography and heparin-agarose column chromatography; Monodelphis domestica [Reimer 2008]
- Ni-NTA agarose bead chromatography and heparin-Sepharose column chromatograohy; Mus musculus, Rattus norvegicus [Andersson 2008b]
- Ni-NTA agarose bead chromatography and heparin-Sepharose column chromatography; Mus musculus [Gallwitz 2007]
- Ni-NTA agarose beads chromatography; Homo sapiens [Ahooghalandari 2013]
- Ni-NTA column chromatography and Superdex 75 gel filtration; Cavia porcellus [Caughey 2008]
- recombinant enzyme, procedure for expression and purification from culture media; Homo sapiens [Lockhart 2005]
- reversed-phase high-performance liquid chromatography; Rattus norvegicus [Zhao 2008]

Application:
- medicine (MCP-4 has a dual role in the development of autoimmune arthritis, first in the initiation phase of collagen-induced arthritis by stimulating the production of pathogenic immunglobulin G anti-collagen II antibodies, and second in the effector phase of arthritis by stimulating local joint inflammation); Mus musculus [Magnusson 2009]
- medicine (carriers of the high-producer allele CMA/B A have increased risk of gastric cancer development, especially Helicobacter pylori-infected patients with non-cardia gastric cancer); Homo sapiens [Sugimoto 2008]
- medicine (chymase inhibitors have no blood pressure-lowering effect despite blocking angiotensin II formation. Thus, chymase inhibitors may be useful for preventing damage to various organs via multiple mechanisms without lowering blood pressure. Chymase inhibitors may be widely used for prevention of angiotensin II- and inflammation-related diseases); Homo sapiens [Takai 2012]
- medicine (chymase is a potential target for pharmacotherapy for allergic conjunctivitis); Cavia porcellus [Nabe 2013]
- medicine (chymase is involved in angiotnesin II-induced abdominal aortic aneurysm development in apolipoprotein E-deficient mice); Mus musculus [Inoue 2008]
- medicine (chymase is upregulated in atherosclerotic conditions); Homo sapiens [DOrleans-Juste 2008]
- medicine (chymase, is upregulated in atherosclerotic conditions); Mus musculus [DOrleans-Juste 2008]
- medicine (enzyme activity is significantly enhanced in vitreous fluid of patients wth idiopathic macular holes); Homo sapiens [Maruichi 2004]
- medicine (mast cell-derived chymase plays an important role in juvenile crescentic glomerulonephritis); Homo sapiens [Togawa 2009]
- medicine (number of cells positive for enzyme, tryptase, and kit receptor is markedly increased in skin of patients after irradiation therapy); Homo sapiens [Riekki 2004]
- medicine (target in vascular disease, chymase inhibition may represent a strategy for the treatment of vascular disease); Homo sapiens [Bacani 2006]
- medicine (the fibrinolytic enzyme with anticoagulative properties may aid in the clearance of fibrin from vessel walls in aged vasculitis lesions); Homo sapiens [Lipitsae 2019]
- medicine (there is a positive association between the CMA1-1903 G/A single nucleotide polymorphism and asthma in children); Homo sapiens [Hossny 2008]
- medicine mast cell chymase may be involved in itch induction; Mus musculus [Terakawa 2008]

Names used:
- alpha-chymase; Homo sapiens, Rattus norvegicus, Cavia porcellus, Monodelphis domestica, Canis lupus familiaris, Mesocricetus auratus [Muilenburg 2002, Bacani 2006, Leskinen 2006, Gallwitz 2006, Caughey 2008, Omoto 2006, Reimer 2008, Miyazaki 2006b]
- beta-chymase; Mus musculus, Rattus norvegicus [Andersson 2008a, Andersson 2008b]
- CAGE; Homo sapiens [Miyazaki 2006a]
- Chy; Homo sapiens, Mus musculus [Cristovam 2008, DOrleans-Juste 2008]
- chymase; Homo sapiens, Canis lupus familiaris, Mus musculus [Bot 2011, Andersson 2010, Korkmaz 2011, Gallwitz 2010, Akahoshi 2011]
- chymase 1; Canis lupus familiaris [Gallwitz 2006]
- chymostatin sensitive angiotensin generating enzyme; Homo sapiens [Miyazaki 2006a]
- chymotrypsin-like protease; Homo sapiens [Wang 2007]
- chymotryptic mast cell peptidase; Mus musculus, Homo sapiens [Caughey 2007]
- CLP; Homo sapiens [Wang 2007]
- CMA; Homo sapiens [Sugimoto 2008]
- CMA1; Homo sapiens [de Souza Junior 2015]
- HAM1; Mesocricetus auratus [Thorpe 2018]
- mast cell chymase; Homo sapiens, Mus musculus, Rattus norvegicus, Canis lupus familiaris [Terakawa 2006, Gallwitz 2006, Caughey 2007, Magnusson 2009, Hossny 2008, Guillabert 2008, Wei 2010, Dong 2014, Roy 2014, Ahooghalandari 2013, Smith 2014, Wang 2012, Lipitsae 2019, Gendrin 2018]
- mast cell chymases 4; Mus musculus [Simard 2009]
- mast cell protease; Rattus norvegicus, Mus musculus, Homo sapiens, Canis lupus familiaris, Mesocricetus auratus [Leskinen 2006, Gallwitz 2006, Gallwitz 2007, Omoto 2006, Miyazaki 2006b, de Souza 2012]
- mast cell protease 1; Mesocricetus auratus [Thorpe 2018]
- mast cell protease 4; Mus musculus [Tchougounova 2005, Piliponsky 2012, Houde 2013, Beghdadi 2013, Waern 2013, Gendrin 2018]
- mast cell protease-2; Ovis aries [Fu 2019]
- mast cell protease-4; Mus musculus [Terakawa 2006, Magnusson 2009]
- mast cell specific chymase; Mus musculus, Homo sapiens [de Souza Junior 2015]
- mast cell-derived chymase; Mesocricetus auratus, Homo sapiens [Amano 2009, Togawa 2009]
- mast-cell-derived chymase; Homo sapiens [Wong 2009]
- MC chymase; Homo sapiens, Mus musculus, Rattus norvegicus [Hirata 2007, Magnusson 2009, Guillabert 2008, Kosanovic 2013, Wang 2012]
- MC protease 4; Mus musculus [Magnusson 2009, Reber 2014]
- MC-chymase; Rattus norvegicus [Chu 2019]
- MC-derived chymase; Homo sapiens [Togawa 2009]
- MC-specific chymase; Homo sapiens [Wang 2012]
- MCC; Rattus norvegicus [Sharma 2007]
- MCP-1; Mus musculus, Rattus norvegicus [Andersson 2008a, Andersson 2008b]
- MCP-1 (isoform); Mus musculus [de Souza Junior 2015]
- MCP-2; Rattus norvegicus [Gallwitz 2007]
- MCP-4; Mus musculus, Rattus norvegicus [Terakawa 2006, Gallwitz 2006, Caughey 2007, Andersson 2008b, Magnusson 2009, DOrleans-Juste 2008, Piliponsky 2012, Houde 2013, Waern 2013]
- MCP-4 (MCP-4 is a beta-chymase); Mus musculus [Simard 2009]
- MCP-4 (isoform); Mus musculus [de Souza 2012, de Souza Junior 2015]
- MCP-5; Mus musculus [Gallwitz 2006, Caughey 2007]
- MCP-5 (isoform); Mus musculus [de Souza 2012]
- MCP-8; Mus musculus, Rattus norvegicus [Gallwitz 2007]
- MCP2; Ovis aries [Fu 2019]
- MCP4; Mus musculus [Beghdadi 2013]
- Mcpt; Mus musculus, Homo sapiens, Rattus norvegicus, Canis lupus familiaris [Gallwitz 2006]
- MCPT-4; Mus musculus [Roy 2014]
- MCPT4; Mus musculus [Reber 2014, Gendrin 2018]
- MMCP-1; Mus musculus [Vaali 2006]
- mucosal mast cell protease; Mus musculus [Andersson 2008a]
- mucosal mast cell protease-1; Mus musculus [Vaali 2006]

References:
[Yoshida 1980] Yoshida, N.; Everitt, M.T.; Neurath, H.; Woodbury, R.G.; Powers, J.C. Substrate specificity of two chymotrypsin-like proteases from rat mast cells. Studies with peptide 4-nitroanilides and comparison with cathepsin G (1980), Biochemistry, 19, 5799-5804.
[Trong 1987] Trong, H.L.; Parmelee, D.C.; Walsh, K.A.; Neurath, H.; Woodbury, R.G. Amino acid sequence of rat mast cell protease I (chymase) (1987), Biochemistry, 26, 6988-6994.
[Kido 1984] Kido, H.; Fukusen, N.; Katunuma, N. Inhibition of chymase activity by long chain fatty acids (1984), Arch. Biochem. Biophys., 230, 610-614.
[Katunuma 1986] Katunuma, N.; Fukusen, N.; Kido, H. Biological functions of serine proteases in the granules of rat mast cells (1986), Adv. Enzyme Regul., 25, 241-255.
[Johnson 1986] Johnson, L.A.; Moon, K.E.; Eisenberg, M. Purification to homogeneity of the human skin chymotryptic proteinase chymase (1986), Anal. Biochem., 155, 358-364.
[Yurt 1977] Yurt, R.; Austen, K.F. Preparative purification of the rat mast cell chymase: characterization and interaction with granule components (1977), J. Exp. Med., 146, 1405-1419.
[Pereira 1999] Pereira, P.J.B.; Wang, Z.M.; Rubin, H.; Huber, R.; Bode, W.; Schechter, N.M.; Strobl, S. The 2.2 A crystal structure of human chymase in complex with succinyl-Ala-Ala-Pro-Phe-chloromethylketone: structural explanation for its dipeptidyl carboxypeptidase specificity (1999), J. Mol. Biol., 286, 163-173.
[McGrath 1997a] McGrath, M.E.; Mirzadegan, T.; Schmidt, B.F. Crystal structure of phenylmethanesulfonyl fluoride-treated human chymase at 1.9 A (1997), Biochemistry, 36, 14318-14324.
[Takao 1999] Takao, K.; Takai, S.; Shiota, N.; Song, K.; Nishimura, K.; Ishihara, T.; Miyazaki, M. Lack of effect of carbohydrate depletion on some properties of human mast cell chymase (1999), Biochim. Biophys. Acta, 1427, 74-81.
[Takai 1997] Takai, S.; Shiota, N.; Sakaguchi, M.; Muraguchi, H.; Matsumura, E.; Miyazaki, M. Characterization of chymase from human vascular tissues (1997), Clin. Chim. Acta, 265, 13-20.
[Sukenaga 1993] Sukenaga, Y.; Kido, H.; Neki, A.; Enomoto, M.; Ishida, K.; Takagi, K.; Katunuma, N. Purification and molecular cloning of chymase from human tonsils (1993), FEBS Lett., 323, 119-122.
[Newlands 1993] Newlands, G.F.Y.; Knox, D.P.; Pirie-Sheperd, S.R.; Miller, H.R.P. Biochemical and immunological characterization of multiple glycoforms of mouse mast cell protease 1: comparison with an isolated murine serosal mast cell protease (MMCP-4) (1993), Biochem. J., 294, 127-135.
[McGrath 1997b] McGrath, M.E.; Osawa, A.E.; Barnes, M.G.; Clark, J.M.; Mortara, K.D.; Schmidt, B.F. Production of crystallizable human chymase from a Bacillus subtilis system (1997), FEBS Lett., 413, 486-488.
[Takai 1996] Takai, S.; Shiota, N.; Yamamoto, D.; Okunishi, H.; Miyazaki, M. Purification and characterization of angiotensin II-generating chymase from hamster cheek pouch (1996), Life Sci., 58, 591-597.
[Caughey 1990] Caughey, G.H.; Raymond, W.W.; Vanderslice, P. Dog mast cell chymase: molecular cloning and characterization (1990), Biochemistry, 29, 5166-5171.
[Woodward 1998] Woodward, S.L.; Fraser, S.A.; Winkler, U.; Jackson, D.S.; Kam, C.M.; Powers, J.C.; Hudig, D. Purification and characterization of lymphocyte chymase I, a granzyme implicated in perforin-mediated lysis (1998), J. Immunol., 160, 4988-1993.
[Takao 2001] Takao, K.; Takai, S.; Ishihara, T.; Mita, S.; Miyazaki, M. Isolation of chymase complexed with physiological inhibitor similar to secretory leukocyte protease inhibitor (SLPI) from hamster cheek pouch tissues (2001), Biochim. Biophys. Acta, 1545, 146-152.
[Muilenburg 2002] Muilenburg, D.J.; Raymond, W.W.; Wolters, P.J.; Caughey, G.H. Lys40 but not Arg143 influences selectivity of angiotensin conversion by human alpha-chymase (2002), Biochim. Biophys. Acta, 1596, 346-356.
[Ferry 2001] Ferry, G.; Gillet, L.; Bruneau, V.; Banales, J.M.; Beauverger, P.; Coge, F.; Galizzi, J.P.; Scalbert, E.; Okamoto, T.; Urata, H.; Boutin, J.A. Development of new assays and improved procedures for the purification of recombinant human chymase (2001), Eur. J. Biochem., 268, 5885-5893.
[Lockhart 2005] Lockhart, B.E.; Vencill, J.R.; Felix, C.M.; Johnson, D.A. Recombinant human mast-cell chymase: an improved procedure for expression in Pichia pastoris and purification of the highly active enzyme (2005), Biotechnol. Appl. Biochem., 41, 89-95.
[Maruichi 2004] Maruichi, M.; Oku, H.; Takai, S.; Muramatsu, M.; Sugiyama, T.; Imamura, Y.; Minami, M.; Ueki, M.; Satoh, B.; Sakaguchi, M.; Miyazaki, M.; Ikeda, T. Measurement of activities in two different angiotensin II generating systems, chymase and angiotensin-converting enzyme, in the vitreous fluid of vitreoretinal diseases: a possible involvement of chymase in the pathogenesis of macular hole patients (2004), Curr. Eye Res., 29, 321-325.
[Riekki 2004] Riekki, R.; Harvima, I.T.; Jukkola, A.; Risteli, J.; Oikarinen, A. The production of collagen and the activity of mast-cell chymase increase in human skin after irradiation therapy (2004), Exp. Dermatol., 13, 364-371.
[Tchougounova 2005] Tchougounova, E.; Lundequist, A.; Fajardo, I.; Winberg, J.O.; Abrink, M.; Pejler, G. A key role for mast cell chymase in the activation of pro-matrix metalloprotease-9 and pro-matrix metalloprotease-2 (2005), J. Biol. Chem., 280, 9291-9296.
[Bacani 2006] Bacani, C.; Frishman, W.H. Chymase: a new pharmacologic target in cardiovascular disease (2006), Cardiol. Rev., 14, 187-193.
[Terakawa 2006] Terakawa, M.; Tomimori, Y.; Goto, M.; Fukuda, Y. Mast cell chymase induces expression of chemokines for neutrophils in eosinophilic EoL-1 cells and mouse peritonitis eosinophils (2006), Eur. J. Pharmacol., 538, 175-181.
[Leskinen 2006] Leskinen, M.J.; Heikkilae, H.M.; Speer, M.Y.; Hakala, J.K.; Laine, M.; Kovanen, P.T.; Lindstedt, K.A. Mast cell chymase induces smooth muscle cell apoptosis by disrupting NF-kappaB-mediated survival signaling (2006), Exp. Cell Res., 312, 1289-1298.
[Gallwitz 2006] Gallwitz, M.; Hellman, L. Rapid lineage-specific diversification of the mast cell chymase locus during mammalian evolution (2006), Immunogenetics, 58, 641-654.
[Gallwitz 2007] Gallwitz, M.; Enoksson, M.; Hellman, L. Expression profile of novel members of the rat mast cell protease (rMCP)-2 and (rMCP)-8 families, and functional analyses of mouse mast cell protease (mMCP)-8 (2007), Immunogenetics, 59, 391-405.
[Caughey 2007] Caughey, G.H. Mast cell tryptases and chymases in inflammation and host defense (2007), Immunol. Rev., 217, 141-154.
[Hirata 2007] Hirata, K.; Sugama, Y.; Ikura, Y.; Ohsawa, M.; Inoue, Y.; Yamamoto, S.; Kitaichi, M.; Ueda, M. Enhanced mast cell chymase expression in human idiopathic interstitial pneumonia (2007), Int. J. Mol. Med., 19, 565-570.
[Caughey 2008] Caughey, G.H.; Beauchamp, J.; Schlatter, D.; Raymond, W.W.; Trivedi, N.N.; Banner, D.; Mauser, H.; Fingerle, J. Guinea pig chymase is leucine-specific: A novel example of functional plasticity in the chymase/granzyme family of serine peptidases (2008), J. Biol. Chem., 283, 13943-13951.
[Omoto 2006] Omoto, Y.; Tokime, K.; Yamanaka, K.; Habe, K.; Morioka, T.; Kurokawa, I.; Tsutsui, H.; Yamanishi, K.; Nakanishi, K.; Mizutani, H. Human mast cell chymase cleaves pro-IL-18 and generates a novel and biologically active IL-18 fragment (2006), J. Immunol., 177, 8315-8319.
[Miyazaki 2006a] Miyazaki, M.; Takai, S. Tissue angiotensin II generating system by angiotensin-converting enzyme and chymase (2006), J. Pharmacol. Sci., 100, 391-397.
[Sharma 2007] Sharma, R.; Prasad, V.; McCarthy, E.T.; Savin, V.J.; Dileepan, K.N.; Stechschulte, D.J.; Lianos, E.; Wiegmann, T.; Sharma, M. Chymase increases glomerular albumin permeability via protease-activated receptor-2 (2007), Mol. Cell. Biochem., 297, 161-169.
[Zhao 2008] Zhao, X.Y.; Zhao, L.Y.; Zheng, Q.S.; Su, J.L.; Guan, H.; Shang, F.J.; Niu, X.L.; He, Y.P.; Lu, X.L. Chymase induces profibrotic response via transforming growth factor-beta1/Smad activation in rat cardiac fibroblasts (2008), Mol. Cell. Biochem., 310, 159-166.
[Reimer 2008] Reimer, J.M.; Enoksson, M.; Samollow, P.B.; Hellman, L. Extended substrate specificity of opossum chymase - Implications for the origin of mast cell chymases (2008), Mol. Immunol., 45, 2116-2125.
[Andersson 2008a] Andersson, M.K.; Pemberton, A.D.; Miller, H.R.; Hellman, L. Extended cleavage specificity of mMCP-1, the major mucosal mast cell protease in mouse - High specificity indicates high substrate selectivity (2008), Mol. Immunol., 45, 2548-2558.
[Andersson 2008b] Andersson, M.K.; Karlson, U.; Hellman, L. The extended cleavage specificity of the rodent beta-chymases rMCP-1 and mMCP-4 reveal major functional similarities to the human mast cell chymase (2008), Mol. Immunol., 45, 766-775.
[Miyazaki 2006b] Miyazaki, M.; Takai, S.; Jin, D.; Muramatsu, M. Pathological roles of angiotensin II produced by mast cell chymase and the effects of chymase inhibition in animal models (2006), Pharmacol. Ther., 112, 668-676.
[Wang 2007] Wang, Y.; Gu, Y.; Zhang, Y.; Lewis, D.F.; Alexander, J.S.; Granger, D.N. Increased chymotrypsin-like protease (chymase) expression and activity in placentas from women with preeclampsia (2007), Placenta, 28, 263-269.
[Vaali 2006] Vaali, K.; Puumalainen, T.J.; Lehto, M.; Wolff, H.; Rita, H.; Alenius, H.; Palosuo, T. Murine model of food allergy after epicutaneous sensitization: role of mucosal mast cell protease-1 (2006), Scand. J. Gastroenterol., 41, 1405-1413.
[Inoue 2008] Inoue, N.; Muramatsu, M.; Jin, D.; Takai, S.; Hayashi, T.; Katayama, H.; Kitaura, Y.; Tamai, H.; Miyazaki, M. Effects of chymase inhibitor on angiotensin II-induced abdominal aortic aneurysm development in apolipoprotein E-deficient mice (2008), Atherosclerosis, 204, 359-364.
[Terakawa 2008] Terakawa, M.; Fujieda, Y.; Tomimori, Y.; Muto, T.; Tanaka, T.; Maruoka, H.; Nagahira, K.; Ogata, A.; Nakatsuka, T.; Fukuda, Y. Oral chymase inhibitor SUN13834 ameliorates skin inflammation as well as pruritus in mouse model for atopic dermatitis (2008), Eur. J. Pharmacol., 601, 186-191.
[Cristovam 2008] Cristovam, P.C.; Arnoni, C.P.; de Andrade, M.C.; Casarini, D.E.; Pereira, L.G.; Schor, N.; Boim, M.A. ACE-dependent and chymase-dependent angiotensin II generation in normal and glucose-stimulated human mesangial cells (2008), Exp. Biol. Med., 233, 1035-1043.
[Magnusson 2009] Magnusson, S.E.; Pejler, G.; Kleinau, S.; Abrink, M. Mast cell chymase contributes to the antibody response and the severity of autoimmune arthritis (2009), FASEB J., 23, 875-882.
[Wong 2009] Wong, C.K.; Ng, S.S.; Lun, S.W.; Cao, J.; Lam, C.W. Signalling mechanisms regulating the activation of human eosinophils by mast-cell-derived chymase: implications for mast cell-eosinophil interaction in allergic inflammation (2009), Immunology, 126, 579-587.
[Firth 2008] Firth, J.D.; Uitto, V.J.; Putnins, E.E. Mechanical induction of an epithelial cell chymase associated with wound edge migration (2008), J. Biol. Chem., 283, 34983-34993.
[Sugimoto 2008] Sugimoto, M.; Furuta, T.; Kodaira, C.; Nishino, M.; Yamade, M.; Ikuma, M.; Sugimura, H.; Hishida, A. Polymorphisms of matrix metalloproteinase-7 and chymase are associated with susceptibility to and progression of gastric cancer in Japan (2008), J. Gastroenterol., 43, 751-761.
[Hossny 2008] Hossny, E.M.; Amr, N.H.; Elsayed, S.B.; Nasr, R.A.; Ibraheim, E.M. Association of polymorphisms in the mast cell chymase gene promoter region (-1903 g/A) and (TG)n(GA)m repeat downstream of the gene with bronchial asthma in children (2008), J. Investig. Allergol. Clin. Immunol., 18, 376-381.
[Guillabert 2008] Guillabert, A.; Wittamer, V.; Bondue, B.; Godot, V.; Imbault, V.; Parmentier, M.; Communi, D. Role of neutrophil proteinase 3 and mast cell chymase in chemerin proteolytic regulation (2008), J. Leukoc. Biol., 84, 1530-1538.
[Simard 2009] Simard, E.; Jin, D.; Takai, S.; Miyazaki, M.; Brochu, I.; DOrleans-Juste, P. Chymase-dependent conversion of Big endothelin-1 in the mouse in vivo (2009), J. Pharmacol. Exp. Ther., 328, 540-548.
[Amano 2009] Amano, N.; Takai, S.; Jin, D.; Ueda, K.; Miyazaki, M. Possible roles of mast cell-derived chymase for skin rejuvenation (2009), Lasers Med. Sci., 24, 223-229.
[Togawa 2009] Togawa, H.; Nakanishi, K.; Shima, Y.; Obana, M.; Sako, M.; Nozu, K.; Tanaka, R.; Iijima, K.; Yoshikawa, N. Increased chymase-positive mast cells in children with crescentic glomerulonephritis (2009), Pediatr. Nephrol., 24, 1071-1075.
[DOrleans-Juste 2008] DOrleans-Juste, P.; Houde, M.; Rae, G.A.; Bkaily, G.; Carrier, E.; Simard, E. Endothelin-1 (1-31): from chymase-dependent synthesis to cardiovascular pathologies (2008), Vascul. Pharmacol., 49, 51-62.
[Wei 2010] Wei, C.C.; Hase, N.; Inoue, Y.; Bradley, E.W.; Yahiro, E.; Li, M.; Naqvi, N.; Powell, P.C.; Shi, K.; Takahashi, Y.; Saku, K.; Urata, H.; Dellitalia, L.J.; Husain, A. Mast cell chymase limits the cardiac efficacy of Ang I-converting enzyme inhibitor therapy in rodents (2010), J. Clin. Invest., 120, 1229-1239.
[Bot 2011] Bot, I.; Bot, M.; van Heiningen, S.H.; van Santbrink, P.J.; Lankhuizen, I.M.; Hartman, P.; Gruener, S.; Hilpert, H.; van Berkel, T.J.; Fingerle, J.; Biessen, E.A. Mast cell chymase inhibition reduces atherosclerotic plaque progression and improves plaque stability in ApoE-/- mice (2011), Cardiovasc. Res., 89, 244-252.
[Andersson 2010] Andersson, M.K.; Thorpe, M.; Hellman, L. Arg143 and Lys192 of the human mast cell chymase mediate the preference for acidic amino acids in position P2 of substrates (2010), FEBS J., 277, 2255-2267.
[Korkmaz 2011] Korkmaz, B.; Jegot, G.; Lau, L.C.; Thorpe, M.; Pitois, E.; Juliano, L.; Walls, A.F.; Hellman, L.; Gauthier, F. Discriminating between the activities of human cathepsin G and chymase using fluorogenic substrates (2011), FEBS J., 278, 2635-2646.
[Gallwitz 2010] Gallwitz, M.; Enoksson, M.; Thorpe, M.; Ge, X.; Hellman, L. The extended substrate recognition profile of the dog mast cell chymase reveals similarities and differences to the human chymase (2010), Int. Immunol., 22, 421-431.
[Akahoshi 2011] Akahoshi, M.; Song, C.H.; Piliponsky, A.M.; Metz, M.; Guzzetta, A.; Abrink, M.; Schlenner, S.M.; Feyerabend, T.B.; Rodewald, H.R.; Pejler, G.; Tsai, M.; Galli, S.J. Mast cell chymase reduces the toxicity of Gila monster venom, scorpion venom, and vasoactive intestinal polypeptide in mice (2011), J. Clin. Invest., 121, 4180-4191.
[Piliponsky 2012] Piliponsky, A.M.; Chen, C.C.; Rios, E.J.; Treuting, P.M.; Lahiri, A.; Abrink, M.; Pejler, G.; Tsai, M.; Galli, S.J. The chymase mouse mast cell protease 4 degrades TNF, limits inflammation, and promotes survival in a model of sepsis (2012), Am. J. Pathol., 181, 875-886.
[Nabe 2013] Nabe, T.; Kijitani, Y.; Kitagawa, Y.; Sakano, E.; Ueno, T.; Fujii, M.; Nakao, S.; Sakai, M.; Takai, S. Involvement of chymase in allergic conjunctivitis of guinea pigs (2013), Exp. Eye Res., 113, 74-79.
[Kosanovic 2013] Kosanovic, D.; Dahal, B.K.; Wygrecka, M.; Reiss, I.; Guenther, A.; Ghofrani, H.A.; Weissmann, N.; Grimminger, F.; Seeger, W.; Schermuly, R.T.; Banat, G.A. Mast cell chymase: an indispensable instrument in the pathological symphony of idiopathic pulmonary fibrosis? (2013), Histol. Histopathol., 28, 691-699.
[Dong 2014] Dong, X.; Zhang, C.; Ma, S.; Wen, H. Mast cell chymase in keloid induces profibrotic response via transforming growth factor-beta1/Smad activation in keloid fibroblasts (2014), Int. J. Clin. Exp. Pathol., 7, 3596-3607.
[Roy 2014] Roy, A.; Ganesh, G.; Sippola, H.; Bolin, S.; Sawesi, O.; Dagaelv, A.; Schlenner, S.M.; Feyerabend, T.; Rodewald, H.R.; Kjellen, L.; Hellman, L.; Abrink, M. Mast cell chymase degrades the alarmins heat shock protein 70, biglycan, HMGB1, and interleukin-33 (IL-33) and limits danger-induced inflammation (2014), J. Biol. Chem., 289, 237-250.
[Reber 2014] Reber, L.L.; Daubeuf, F.; Pejler, G.; Abrink, M.; Frossard, N. Mast cells contribute to bleomycin-induced lung inflammation and injury in mice through a chymase/mast cell protease 4-dependent mechanism (2014), J. Immunol., 192, 1847-1854.
[Houde 2013] Houde, M.; Jamain, M.D.; Labonte, J.; Desbiens, L.; Pejler, G.; Gurish, M.; Takai, S.; DOrleans-Juste, P. Pivotal role of mouse mast cell protease 4 in the conversion and pressor properties of Big-endothelin-1 (2013), J. Pharmacol. Exp. Ther., 346, 31-37.
[Takai 2012] Takai, S.; Jin, D.; Miyazaki, M. Multiple mechanisms for the action of chymase inhibitors (2012), J. Pharmacol. Sci., 118, 311-316.
[Beghdadi 2013] Beghdadi, W.; Madjene, L.C.; Claver, J.; Pejler, G.; Beaudoin, L.; Lehuen, A.; Daugas, E.; Blank, U. Mast cell chymase protects against renal fibrosis in murine unilateral ureteral obstruction (2013), Kidney Int., 84, 317-326.
[Waern 2013] Waern, I.; Lundequist, A.; Pejler, G.; Wernersson, S. Mast cell chymase modulates IL-33 levels and controls allergic sensitization in dust-mite induced airway inflammation (2013), Mucosal Immunol., 6, 911-920.
[de Souza 2012] de Souza, D.A.; Toso, V.D.; Campos, M.R.; Lara, V.S.; Oliver, C.; Jamur, M.C. Expression of mast cell proteases correlates with mast cell maturation and angiogenesis during tumor progression (2012), PLoS ONE, 7, e40790.
[Ahooghalandari 2013] Ahooghalandari, P.; Hanke, N.; Thorpe, M.; Witte, A.; Messinger, J.; Hellman, L. Mutations in Arg143 and Lys192 of the human mast cell chymase markedly affect the activity of five potent human chymase inhibitors (2013), PLoS ONE, 8, e65988.
[Smith 2014] Smith, E.T.; Perry, E.T.; Sears, M.B.; Johnson, D.A. Expression of recombinant human mast cell chymase with Asn-linked glycans in glycoengineered Pichia pastoris (2014), Protein Expr. Purif., 102, 69-75.
[Wang 2012] Wang, Y.; Shi, G.P. Mast cell chymase and tryptase in abdominal aortic aneurysm formation (2012), Trends Cardiovasc. Med., 22, 150-155.
[Chu 2019] Chu, Y.; Wang, J.; Zhou, X. Mast cell chymase in synovial fluid of collagen-induced-arthritis rats regulates gelatinase release and promotes synovial fibroblasts proliferation via FAK/p21 signaling pathway (2019), Biochem. Biophys. Res. Commun., 514, 336-343 .
[de Souza Junior 2015] de Souza Junior, D.A.; Santana, A.C.; da Silva, E.Z.; Oliver, C.; Jamur, M.C. The role of mast cell specific chymases and tryptases in tumor angiogenesis (2015), BioMed Res. Int., 2015, 142359 .
[Lipitsae 2019] Lipitsae, T.; Siiskonen, H.; Naukkarinen, A.; Harvima, I.T. Mast cell chymase degrades fibrinogen and fibrin (2019), Br. J. Dermatol., 181, 296-303 .
[Fu 2019] Fu, Z.; Akula, S.; Thorpe, M.; Chahal, G.; de Garavilla, L.; Kervinen, J.; Hellman, L. Extended cleavage specificity of sheep mast cell protease-2 A classical chymase with preference to aromatic P1 substrate residues (2019), Dev. Comp. Immunol., 92, 160-169 .
[Gendrin 2018] Gendrin, C.; Shubin, N.J.; Boldenow, E.; Merillat, S.; Clauson, M.; Power, D.; Doran, K.S.; Abrink, M.; Pejler, G.; Rajagopal, L.; Piliponsky, A.M. Mast cell chymase decreases the severity of group B Streptococcus infections (2018), J. Allergy Clin. Immunol., 142, 120-129.e6 .
[Thorpe 2018] Thorpe, M.; Fu, Z.; Albat, E.; Akula, S.; de Garavilla, L.; Kervinen, J.; Hellman, L. Extended cleavage specificities of mast cell proteases 1 and 2 from golden hamster Classical chymase and an elastolytic protease comparable to rat and mouse MCP-5 (2018), PLoS ONE, 13, e0207826 .
[Chang 2018] Chang, H.; Sun, Y.; Yeh, F.; Tseng, I.; Chang, C.; Lin, C. Detection of chymase activity using a specific peptide probe conjugated onto gold nanoparticles (2018), RSC Adv., 8, 29013-29021 .